Naltrexone hydrochloride (USP)
KEGG drug D02095
Also called: ReVia (TN)

## Properties
- Formula: C20H23NO4. HCl
- Exact mass: 377.1394
- Mol weight: 377.86

## Efficacy
- Antialcohol dependence, Narcotic antagonist, Opioid receptor antagonist

## Diseases
- Alcohol dependence

## Targets
- OPRM1
- OPRD1
- OPRK1

## Pathways of the targets
- Neuroactive ligand-receptor interaction (hsa04080)
- Morphine addiction (hsa05032)

## Class
- Analgesic
- DG01586  Opioid receptor antagonist

## Products
- NALTREXONE HYDROCHLORIDE (A-S Medication Solutions), NALTREXONE HYDROCHLORIDE (A-S Medication Solutions), NALTREXONE HYDROCHLORIDE (Accord Healthcare), NALTREXONE HYDROCHLORIDE (American Health Packaging), NALTREXONE HYDROCHLORIDE (Aphena Pharma Solutions - Tennessee), NALTREXONE HYDROCHLORIDE (Aphena Pharma Solutions - Tennessee), NALTREXONE HYDROCHLORIDE (Aphena Pharma Solutions - Tennessee), NALTREXONE HYDROCHLORIDE (Aphena Pharma Solutions - Tennessee), NALTREXONE HYDROCHLORIDE (AvKARE), NALTREXONE HYDROCHLORIDE (Bryant Ranch Prepack), NALTREXONE HYDROCHLORIDE (Bryant Ranch Prepack), NALTREXONE HYDROCHLORIDE (Bryant Ranch Prepack), NALTREXONE HYDROCHLORIDE (Bryant Ranch Prepack), NALTREXONE HYDROCHLORIDE (Bryant Ranch Prepack), NALTREXONE HYDROCHLORIDE (Bryant Ranch Prepack), NALTREXONE HYDROCHLORIDE (Bryant Ranch Prepack), NALTREXONE HYDROCHLORIDE (Bryant Ranch Prepack), NALTREXONE HYDROCHLORIDE (Bryant Ranch Prepack), NALTREXONE HYDROCHLORIDE (Bryant Ranch Prepack), NALTREXONE HYDROCHLORIDE (Bryant Ranch Prepack), NALTREXONE HYDROCHLORIDE (Bryant Ranch Prepack), NALTREXONE HYDROCHLORIDE (Bryant Ranch Prepack), NALTREXONE HYDROCHLORIDE (Bryant Ranch Prepack), NALTREXONE HYDROCHLORIDE (Bryant Ranch Prepack), NALTREXONE HYDROCHLORIDE (Bryant Ranch Prepack), NALTREXONE HYDROCHLORIDE (Bryant Ranch Prepack), NALTREXONE HYDROCHLORIDE (Bryant Ranch Prepack), NALTREXONE HYDROCHLORIDE (Chartwell RX), NALTREXONE HYDROCHLORIDE (Coupler LLC), NALTREXONE HYDROCHLORIDE (Coupler LLC), NALTREXONE HYDROCHLORIDE (Elite Laboratories), NALTREXONE HYDROCHLORIDE (Golden State Medical Supply), NALTREXONE HYDROCHLORIDE (Heritage Pharmaceuticals Inc d/b/a Avet Pharmaceuticals), NALTREXONE HYDROCHLORIDE (Major Pharmaceuticals), NALTREXONE HYDROCHLORIDE (NCS HealthCare of KY), NALTREXONE HYDROCHLORIDE (NuCare Pharmaceuticals), NALTREXONE HYDROCHLORIDE (Precision Dose), NALTREXONE HYDROCHLORIDE (Precision Dose), NALTREXONE HYDROCHLORIDE (Proficient Rx LP), NALTREXONE HYDROCHLORIDE (REMEDYREPACK), NALTREXONE HYDROCHLORIDE (REMEDYREPACK), NALTREXONE HYDROCHLORIDE (Redpharm Drug), NALTREXONE HYDROCHLORIDE (SpecGx LLC), NALTREXONE HYDROCHLORIDE (Sun Pharmaceutical Industries), NALTREXONE HYDROCHLORIDE (TAGI Pharma)

## Classification
- Anatomical Therapeutic Chemical (ATC) classification > N NERVOUS SYSTEM > N07 OTHER NERVOUS SYSTEM DRUGS > N07B DRUGS USED IN ADDICTIVE DISORDERS > N07BB Drugs used in alcohol dependence > N07BB04 Naltrexone
- USP drug classification > Anti-Addiction/Substance Abuse Treatment Agents > Alcohol Deterrents/Anti-craving > Naltrexone
- USP drug classification > Anti-Addiction/Substance Abuse Treatment Agents > Opioid Dependence > Naltrexone
- Drug groups > Analgesic > DG01586  Opioid receptor antagonist > DG00997  Naltrexone
- Target-based classification of drugs > G Protein-coupled receptors > Rhodopsin family > Opioid > OPRM1
- Target-based classification of drugs > G Protein-coupled receptors > Rhodopsin family > Opioid > OPRK1
- Target-based classification of drugs > G Protein-coupled receptors > Rhodopsin family > Opioid > OPRD1

## Comment
- ATC code: N07BB04
- Chemical structure group: DG00997
- Product (DG00997): D05113<US> D02095<US>
- Product (mixture): D10751<US>

## Cross-references
- CAS: 16676-29-2
- PubChem: 7849156
- ChEBI: 134687
- LigandBox: D02095
- J-GLOBAL: J321.134G
